# GOMEZ-MENA_AGGR-ACTIVATION_UP

Organism: Arabidopsis thaliana
Source: PlantGSEA

Upregulated 1, 3 and 7 days after AGGR activation (Table S1 PubmedID:15634696)

Floral organs, whose identity is determined by specific combinations of homeotic genes, originate from a group of undifferentiated cells called the floral meristem. In Arabidopsis, the homeotic gene AGAMOUS (AG) terminates meristem activity and promotes development of stamens and carpels. To understand the program of gene expression activated by AG, we followed genome-wide expression during early stamen and carpel development. The AG target genes included most genes for which mutant screens revealed a function downstream of AG. Novel targets were valiDated by in situ hybridisation and binding to AG in vitro and in vivo. Transcription factors formed a large fraction of AG targets, suggesting that during early organogenesis, much of the genetic program is concerned with elaborating gene expression patterns. The results also suggest that AG and other homeotic proteins with which it interacts (SEPALLatA3, APETALA3, PISTILLatA) are coordinately regulated in a positive-feedback loop to maintain their own expression, and that AG activates biosynthesis of gibberellin, which has been proposed to promote the shift from meristem identity to differentiation.

Genes (138):
AT5G52330, JAG, UGT84A2, AT1G12080, AT2G38820, FAO3, AT5G64190, SUC9, AT4G32950, AT1G34500, SWEET13, AT4G29690, ARD3, AT1G80450, AT5G54950, AT4G27980, AT1G54890, AT4G31570, AT2G16210, AG, AT5G02940, chr31, CYP81F3, AP3, AT2G32280,
UGT84A1, AT5G45280, PI, BMY3, FLA9, DRM1, SEP3, AT3G48810, MUB5, AT1G16705, AT3G05110, AT3G04960, NGA1, SEP1, UMAMIT14, AT4G15690, AT1G24575, AT1G51670, AT1G73620, AT2G20150, PS2, AT1G47610, LSH6, AT1G02190, TCP2,
LRX1, NAC105, NAC084, AT4G02740, ATH1, AT4G05490, AT4G14695, KCS13, GRF8, AT2G27240, SOB3, AT3G51660, AT1G54420, AT3G07310, AT3G19550, AT1G67590, ABCB15, EDA18, SRG3, RABA6b, ABI5, AT5G57720, AT3G58280, AT4G10510, AT3G53310,
AT5G57570, AT3G63510, AT4G12580, AT5G13400, AT2G35310, AT1G48330, AT4G26280, SWEET10, AT5G22860, SHP1, AT5G47600, CEL2, UNE11, AT5G51800, ATXR6, SHP2, ELIP1, VDD, GSTU6, REM22, CYP709B2, AT5G45240, CRC, GA3OX1, MYB11,
AT3G51190, GH3.3, AT3G62820, AT4G03380, FLA10, AT2G20670, ENDO3, AT5G02760, USPL1, AT5G24580, AT4G01180, AT4G24130, AT5G09780, AT3G12955, AGO5, AGL49, AT5G22430, LTL1, NGA3, SCPL43, GSTU26, TRE1, RIC7, AT3G46770, FEZ,
ABCG35, SUP, MLP328, HEC1, AGL15, NUB, AT1G68780, AT3G11000, AT5G53090, SEP2, AT3G19230, PUP4, AT3G48460

Authors: Liming Lai and Xijin Ge
Collection: Literature
